Olfr1249 (MGI:MGI:3031083)
Organism: Mus musculus
Type: Gene Ontology causal activity model

Annotated activities:
- Or4a76 acts causally upstream of or within G protein-coupled receptor signaling pathway [sequence alignment: PMID 14611657]
- Or4a76 acts causally upstream of or within sensory perception of smell [sequence alignment: PMID 14611657]
- Or4a76 has olfactory receptor activity [sequence alignment: PMID 14611657]
Other statements:
- Or4a76 (located in membrane) [sequence alignment: PMID 14611657]